gallate dioxygenase
KEGG ortholog K04099
Symbol: desB, galA
EC: 1.13.11.57

Reactions catalysed
  Gallate + Oxygen <=> (1E,3E)-4-Hydroxybuta-1,3-diene-1,2,4-tricarboxylate (R03550)
  Gallate + Oxygen <=> (1E)-4-Oxobut-1-ene-1,2,4-tricarboxylate (R09565)

Pathways
  Aminobenzoate degradation (map00627)
  Microbial metabolism in diverse environments (map01120)

Functional classification
  Enzymes > 1. Oxidoreductases > 1.13  Acting on single donors with incorporation of molecular oxygen (oxygenases) > 1.13.11  With incorporation of two atoms of oxygen > 1.13.11.57  gallate dioxygenase

Cross-references
  GO: 0036238

References
  Nogales J et al. Unravelling the gallic acid degradation pathway in bacteria: the gal cluster from Pseudomonas putida. Mol Microbiol 79:359-74 (2011) doi:10.1111/j.1365-2958.2010.07448.x
  Sugimoto K et al. Crystallization and preliminary crystallographic analysis of gallate dioxygenase DesB from Sphingobium sp. SYK-6. Acta Crystallogr Sect F Struct Biol Cryst Commun 65:1171-4 (2009) doi:10.1107/S1744309109041086
